AKT3: innate immunity interactions
Curated in InnateDB. Organism: Homo sapiens.

AKT3 interacts with Btbd10 (physical association). two hybrid, PMID 18160256
AKT3 interacts with PLEKHO1 (physical association). pull down, kidney cell line, PMID 17942896; affinity chromatography technology, PMID 17942896
AKT3 interacts with PRKCZ (physical association). two hybrid, PMID 12162751; anti tag coimmunoprecipitation, PMID 12162751; affinity chromatography technology, PMID 12162751; proximity ligation assay, PMID 25241761
AKT3 interacts with TCL1A (physical association). coimmunoprecipitation, T-lymphoblast, PMID 11707444; affinity chromatography technology, PMID 11707444
APPL1 interacts with AKT3 (physical association). coimmunoprecipitation, epithelial cell, ovary cancer cell, PMID 10490823
Cleavage reaction involving CASP3 and AKT3 (cleavage reaction; CASP3 as enzyme, AKT3 as enzyme target). protease assay, PMID 17544405; enzymatic study, PMID 17544405
PHLPP1 interacts with AKT3 (physical association). coimmunoprecipitation, lung cancer cell line, PMID 17386267
PHLPP2 interacts with AKT3 (physical association). coimmunoprecipitation, lung cancer cell line, PMID 17386267
PRKCZ physically interacts with AKT3 (physical interaction). anti bait coimmunoprecipitation, adipocyte, PMID 12162751; enzymatic study, PMID 12162751; two hybrid, PMID 12162751
Phosphorylation of AKT3 by PPP2CA (dephosphorylation reaction; PPP2CA as enzyme, AKT3 as enzyme target). phosphatase assay, fibroblast, kidney, PMID 18160256